Organism: Saccharomyces cerevisiae S288C
Source: YHTP2008, clusters from affinity purification and mass spectrometry

Subunits:
EDE1
SYP1

Complex: High-throughput cluster 399